Organism: Legionella pneumophila (strain Corby)

Sub-pathway: 3-deoxy-D-manno-octulosonate from D-ribulose 5-phosphate
Step 2 of 3: 2-dehydro-3-deoxyphosphooctonate aldolase, gene kdsA (LPC_0649), UniProt A5IB80, EC 2.5.1.55
  D-arabinose 5-phosphate + phosphoenolpyruvate + H2O = 3-deoxy-alpha-D-manno-2-octulosonate-8-phosphate + phosphate [RHEA:14053]
  Location: Cytoplasm
  Evidence for the pathway: by sequence model

Pathway: 3-deoxy-D-manno-octulosonate biosynthesis (carbohydrate biosynthesis) in Legionella pneumophila (strain Corby).
